MNXR191008: Fatty acid CoA ligase hexadecanoate

Reaction: hexadecanoate (MNXM108) + ATP (MNXM3) + CoA (MNXM727276) = hexadecanoyl-CoA (MNXM1106160) + diphosphate (MNXM11) + AMP (MNXM728294)
Mass and charge balanced.
EC numbers: 6.2.1.3 (long-chain-fatty-acid--CoA ligase)

The same reaction in each source database:
- BiGG FACOAL160 (Fatty acid CoA ligase hexadecanoate): AMP C10H12N5O7P + Palmitoyl-CoA (n-C16:0CoA) + Diphosphate = ATP C10H12N5O13P3 + Coenzyme A + Hexadecanoate (n-C16:0)
- BiGG FACOAL160p (Fatty acid CoA ligase hexadecanoate peroxisomal): AMP C10H12N5O7P + Palmitoyl-CoA (n-C16:0CoA) + Diphosphate = ATP C10H12N5O13P3 + Coenzyme A + Hexadecanoate (n-C16:0)
- BiGG FACOAL_160_m (Long-chain acyl-CoA synthetase (16:0)): AMP C10H12N5O7P + Diphosphate + Palmitoyl-CoA (n-C16:0CoA) = ATP C10H12N5O13P3 + Coenzyme A + Hexadecanoate (n-C16:0)
- BiGG r0311 (Palmitate:CoA ligase (AMP-forming) Fatty acid metabolism): AMP C10H12N5O7P + Diphosphate + Palmitoyl-CoA (n-C16:0CoA) = Coenzyme A + ATP C10H12N5O13P3 + Hexadecanoate (n-C16:0)
- KEGG R01280 (palmitate:CoA ligase (AMP-forming)): ATP + Hexadecanoic acid + CoA <=> AMP + Palmitoyl-CoA + Diphosphate
- MetaCyc RXN-9623: palmitate + coenzyme A + ATP => palmitoyl-CoA + diphosphate + AMP
- Rhea 30751: hexadecanoate + ATP + CoA = hexadecanoyl-CoA + AMP + diphosphate
- SABIO-RK 1496: ATP + Coenzyme A + Palmitate = Diphosphate + AMP + Palmitoyl-CoA
- ModelSEED rxn00947 (Palmitate:CoA ligase (AMP-forming); ACS3; FAA1; LCFA synthetase; Long-chain-fatty-acid--CoA ligase 1; R01280; acyl coa transferase (c16:0); acyl coenzyme A synthetase; acyl-CoA ligase; acyl-CoA synthetase; acyl-activating enzyme; acyl-coenzyme A ligase; arachidonyl-CoA synthetase; fatty acid CoA ligase; fatty acid elongase; fatty acid thiokinase (long chain); fatty acyl-coenzyme A synthetase; fatty-acid--CoA ligase (hexadecanoate); lignoceroyl-CoA synthase; long chain fatty acyl-CoA synthetase; long-chain acyl CoA synthetase; long-chain acyl-CoA synthetase I; long-chain acyl-CoA synthetase II; long-chain acyl-coenzyme A synthetase; long-chain fatty acid:CoA ligase (AMP-forming); long-chain fatty acyl coenzyme A synthetase; long-chain-fatty-acid-CoA ligase; oleoyl-CoA synthetase; palmitoyl coenzyme A synthetase; palmitoyl-CoA ligase; palmitoyl-CoA synthase; pristanoyl-CoA synthetase; stearoyl-CoA synthetase; thiokinase): ATP + CoA + Palmitate = PPi + AMP + H+ + Palmitoyl-CoA
- ModelSEED rxn30377 (acyl-coenzyme A ligase; ACS3; FAA1; LCFA synthetase; Long-chain-fatty-acid--CoA ligase 1; Palmitate:CoA ligase (AMP-forming); RXN-7904.x.metaexp.PALMITATE_PALMITYL-COA; acyl coa transferase (c16:0); acyl coenzyme A synthetase; acyl-CoA ligase; acyl-CoA synthetase; acyl-activating enzyme; arachidonyl-CoA synthetase; fatty acid CoA ligase; fatty acid elongase; fatty acid thiokinase (long chain); fatty acyl-coenzyme A synthetase; fatty-acid--CoA ligase (hexadecanoate); lignoceroyl-CoA synthase; long chain fatty acyl-CoA synthetase; long-chain acyl CoA synthetase; long-chain acyl-CoA synthetase I; long-chain acyl-CoA synthetase II; long-chain acyl-coenzyme A synthetase; long-chain fatty acid:CoA ligase (AMP-forming); long-chain fatty acyl coenzyme A synthetase; long-chain-fatty-acid-CoA ligase; oleoyl-CoA synthetase; palmitoyl coenzyme A synthetase; palmitoyl-CoA ligase; palmitoyl-CoA synthase; pristanoyl-CoA synthetase; stearoyl-CoA synthetase; thiokinase): ATP + CoA + Palmitate = PPi + AMP + H+ + Palmitoyl-CoA
- ModelSEED rxn31929 (acyl-coenzyme A ligase; ACS3; FAA1; LCFA synthetase; Long-chain-fatty-acid--CoA ligase 1; Palmitate:CoA ligase (AMP-forming); RXN-7904.d.metaexp.PALMITATE_PALMITYL-COA; acyl coa transferase (c16:0); acyl coenzyme A synthetase; acyl-CoA ligase; acyl-CoA synthetase; acyl-activating enzyme; arachidonyl-CoA synthetase; fatty acid CoA ligase; fatty acid elongase; fatty acid thiokinase (long chain); fatty acyl-coenzyme A synthetase; fatty-acid--CoA ligase (hexadecanoate); lignoceroyl-CoA synthase; long chain fatty acyl-CoA synthetase; long-chain acyl CoA synthetase; long-chain acyl-CoA synthetase I; long-chain acyl-CoA synthetase II; long-chain acyl-coenzyme A synthetase; long-chain fatty acid:CoA ligase (AMP-forming); long-chain fatty acyl coenzyme A synthetase; long-chain-fatty-acid-CoA ligase; oleoyl-CoA synthetase; palmitoyl coenzyme A synthetase; palmitoyl-CoA ligase; palmitoyl-CoA synthase; pristanoyl-CoA synthetase; stearoyl-CoA synthetase; thiokinase): ATP + CoA + Palmitate = PPi + AMP + H+ + Palmitoyl-CoA
- ModelSEED rxn31932 (Palmitate:CoA ligase (AMP-forming); ACS3; FAA1; LCFA synthetase; Long-chain-fatty-acid--CoA ligase 1; acyl coa transferase (c16:0); acyl coenzyme A synthetase; acyl-CoA ligase; acyl-CoA synthetase; acyl-activating enzyme; acyl-coenzyme A ligase; arachidonyl-CoA synthetase; fatty acid CoA ligase; fatty acid elongase; fatty acid thiokinase (long chain); fatty acyl-coenzyme A synthetase; fatty-acid--CoA ligase (hexadecanoate); lignoceroyl-CoA synthase; long chain fatty acyl-CoA synthetase; long-chain acyl CoA synthetase; long-chain acyl-CoA synthetase I; long-chain acyl-CoA synthetase II; long-chain acyl-coenzyme A synthetase; long-chain fatty acid:CoA ligase (AMP-forming); long-chain fatty acyl coenzyme A synthetase; long-chain-fatty-acid-CoA ligase; oleoyl-CoA synthetase; palmitoyl coenzyme A synthetase; palmitoyl-CoA ligase; palmitoyl-CoA synthase; pristanoyl-CoA synthetase; rxn1396_r; stearoyl-CoA synthetase; thiokinase): ATP + CoA + Palmitate = PPi + AMP + H+ + Palmitoyl-CoA
- ModelSEED rxn37332 (acyl-coenzyme A ligase; ACS3; FAA1; LCFA synthetase; Long-chain-fatty-acid--CoA ligase 1; Palmitate:CoA ligase (AMP-forming); RXN-7904.m.metaexp.PALMITATE_PALMITYL-COA; acyl coa transferase (c16:0); acyl coenzyme A synthetase; acyl-CoA ligase; acyl-CoA synthetase; acyl-activating enzyme; arachidonyl-CoA synthetase; fatty acid CoA ligase; fatty acid elongase; fatty acid thiokinase (long chain); fatty acyl-coenzyme A synthetase; fatty-acid--CoA ligase (hexadecanoate); lignoceroyl-CoA synthase; long chain fatty acyl-CoA synthetase; long-chain acyl CoA synthetase; long-chain acyl-CoA synthetase I; long-chain acyl-CoA synthetase II; long-chain acyl-coenzyme A synthetase; long-chain fatty acid:CoA ligase (AMP-forming); long-chain fatty acyl coenzyme A synthetase; long-chain-fatty-acid-CoA ligase; oleoyl-CoA synthetase; palmitoyl coenzyme A synthetase; palmitoyl-CoA ligase; palmitoyl-CoA synthase; pristanoyl-CoA synthetase; stearoyl-CoA synthetase; thiokinase): ATP + CoA + Palmitate = PPi + AMP + H+ + Palmitoyl-CoA
- ModelSEED rxn37337 (acyl-coenzyme A ligase; ACS3; FAA1; LCFA synthetase; Long-chain-fatty-acid--CoA ligase 1; Palmitate:CoA ligase (AMP-forming); RXN-7904.v.metaexp.PALMITATE_PALMITYL-COA; acyl coa transferase (c16:0); acyl coenzyme A synthetase; acyl-CoA ligase; acyl-CoA synthetase; acyl-activating enzyme; arachidonyl-CoA synthetase; fatty acid CoA ligase; fatty acid elongase; fatty acid thiokinase (long chain); fatty acyl-coenzyme A synthetase; fatty-acid--CoA ligase (hexadecanoate); lignoceroyl-CoA synthase; long chain fatty acyl-CoA synthetase; long-chain acyl CoA synthetase; long-chain acyl-CoA synthetase I; long-chain acyl-CoA synthetase II; long-chain acyl-coenzyme A synthetase; long-chain fatty acid:CoA ligase (AMP-forming); long-chain fatty acyl coenzyme A synthetase; long-chain-fatty-acid-CoA ligase; oleoyl-CoA synthetase; palmitoyl coenzyme A synthetase; palmitoyl-CoA ligase; palmitoyl-CoA synthase; pristanoyl-CoA synthetase; stearoyl-CoA synthetase; thiokinase): ATP + CoA + Palmitate = PPi + AMP + H+ + Palmitoyl-CoA
- VMH FACOAL160: ATP + Coenzyme A + Hexadecanoate (n-C16:0) => Diphosphate + AMP + Palmitoyl-CoA (n-C16:0CoA)
- VMH FACOAL160i: ATP + Coenzyme A + Hexadecanoate (n-C16:0) => AMP + Diphosphate + Palmitoyl-CoA (n-C16:0CoA)
- VMH r0311: ATP + Coenzyme A + Hexadecanoate (n-C16:0) => AMP + Diphosphate + Palmitoyl-CoA (n-C16:0CoA)
